2-deoxy-D-ribose 1-phosphate degradation in Buchnera aphidicola subsp. Acyrthosiphon pisum (strain Tuc7)

Class: Carbohydrate degradation

Sub-pathway: D-glyceraldehyde 3-phosphate and acetaldehyde from 2-deoxy-alpha-D-ribose 1-phosphate
Step 1 of 2: Phosphopentomutase, gene deoB (BUAPTUC7_536), UniProt B8D866, EC 5.4.2.7
  2-deoxy-alpha-D-ribose 1-phosphate = 2-deoxy-D-ribose 5-phosphate [RHEA:27658]
  alpha-D-ribose 1-phosphate = D-ribose 5-phosphate [RHEA:18793]
  Cofactors: Mn(2+)
  Location: Cytoplasm
  Evidence for the pathway: by sequence model
